Isopentenyl diphosphate biosynthesis via DXP pathway in Thermosipho africanus (strain TCF52B)

Class: Isoprenoid biosynthesis

Sub-pathway: isopentenyl diphosphate from 1-deoxy-D-xylulose 5-phosphate
Step 2 of 6: 2-C-methyl-D-erythritol 4-phosphate cytidylyltransferase, gene ispD (THA_220), UniProt B7IF61, EC 2.7.7.60
  2-C-methyl-D-erythritol 4-phosphate + CTP + H(+) = 4-CDP-2-C-methyl-D-erythritol + diphosphate [RHEA:13429]
  Function: Catalyzes the formation of 4-diphosphocytidyl-2-C-methyl-D-erythritol from CTP and 2-C-methyl-D-erythritol 4-phosphate (MEP).
  Evidence for the pathway: by sequence model
Step 3 of 6: 4-diphosphocytidyl-2-C-methyl-D-erythritol kinase, gene ispE (THA_541), UniProt B7IG15, EC 2.7.1.148
  4-CDP-2-C-methyl-D-erythritol + ATP = 4-CDP-2-C-methyl-D-erythritol 2-phosphate + ADP + H(+) [RHEA:18437]
  Evidence for the pathway: by sequence model
Step 5 of 6: 4-hydroxy-3-methylbut-2-en-1-yl diphosphate synthase (flavodoxin), gene ispG (THA_506), UniProt B7IFY1, EC 1.17.7.3
  (2E)-4-hydroxy-3-methylbut-2-enyl diphosphate + oxidized [flavodoxin] + H2O + 2 H(+) = 2-C-methyl-D-erythritol 2,4-cyclic diphosphate + reduced [flavodoxin] [RHEA:43604]
  Cofactors: [4Fe-4S] cluster
  Evidence for the pathway: by sequence model
